Organism: Homo sapiens

Receptors in cell-cell communication lists:
1. SLC22A5 (Organic cation/carnitine transporter 2): listed by MEBOCOST; metabolite transporter

Ligand: L-Carnitine